IWR1 (SGD:S000002273)
Organism: Saccharomyces cerevisiae S288C
Type: Gene Ontology causal activity model

Annotated activities:
- IWR1 acts in protein import into nucleus (input RNA polymerase II, core complex) [PMID 21504834]
- IWR1 acts in protein import into nucleus (input RPC40) [PMID 23267056]
- IWR1 acts in protein import into nucleus (input RPC37) [PMID 23267056]
- IWR1 acts in protein import into nucleus (input RPO21) [PMID 23267056]
- IWR1 acts in protein import into nucleus (input RPO31) [PMID 23267056]
- IWR1 acts in nucleocytoplasmic transport [PMID 21504834]
- IWR1 has protein binding; input RPB2 [PMID 21504834]
- IWR1 has protein binding; input RPO21 [PMID 21504834]
Other statements:
- IWR1 (located in cytoplasm) [PMID 14562095]
- IWR1 (located in nucleus) [PMID 19679657]